Pathway figure: MAPK pathway bypass in melanoma
Paper: A convergence-based framework for cancer drug resistance. David J. Konieczkowski, et al. Cancer Cell. ;33(5):801-815. PMC5957297, F4
Text mining of the figure suggests these Homo sapiens genes: BRAF, MITF, AR

Caption: Pathway bypass confers drug resistance by recruiting alternate effector pathways to sustain the index downstream oncogenic output (for example, transcriptional or translational state). In BRAF-mutant melanoma, pathway bypass mechanisms reactivate the core MITF transcriptional output in a manner that is independent of upstream MAPK input. For example, a GPCR-cAMP-CREB signaling axis can substitute for MAPK signaling to sustain an MITF-driven transcriptional program. Likewise, MITF amplification can render MITF itself independent of MAPK signaling.In prostate cancer, signaling through the glucocorticoid receptor (GR) drives a transcriptional program similar to that of the index AR signaling pathway, rendering cells resistant to inhibition of the AR axis.
